An enzyme class
Reactions measured:
- 2 H2O2 <-> 2 H2O + O2
- H2O2 + Pyridine <-> H2O + Pyridine N-oxide
- H2O2 + 2,2'-Azino-bis(3-ethylbenzthiazoline-6-sulfonic acid) <-> 2 H2O + Oxidized 2,2'-azino-bis(3-ethylbenzthiazoline-6-sulfonic acid)

EC 1.11.1, Peroxidase (SABIO-RK enzyme)
Class: Oxidoreductases > Acting on a peroxide as acceptor (peroxidases) > Peroxidase